SPS4 (SGD:S000005840)
Organism: Saccharomyces cerevisiae S288C
Type: Gene Ontology causal activity model

Annotated activities:
- SPS4 acts in ascospore formation [PMID 3540611]
- SPS4 has no recorded molecular function [GO_REF:0000015]
Other statements:
- SPS4 (located in lipid droplet) [PMID 24390141]